Organism: Pseudomonas aeruginosa PAO1
Location: Cytoplasmic
General function: regulation of transcription, DNA-templated
Specific function: sequence-specific DNA binding transcription factor activity

Gene Ontology:
Function: sequence-specific DNA binding transcription factor activity
Process: regulation of transcription, DNA-templated

Protein: probable transcriptional regulator (PA2417)